aspergillic acid biosynthetic gene cluster (FunBGCs FBGC00134)

Organism: Aspergillus sp. 'korhogoensis'
Core enzymes: NRPS-like

Genes, in cluster order
- asaA (AZL87948.1): transcription coregulator AsaA
- asaB (AZL87949.1): 2OG-Fe(II)-dependent dioxygenase AsaB
- asaC (AZL87950.1): NRPS-like enzyme AsaC
- asaD (AZL87951.1): cytochrome P450 monooxygenase AsaD
- asaR (AZL87952.1): transcription factor AsaR
- asaE (AZL87953.1): major facilitator superfamily transporter AsaE

References: doi:10.3920/WMJ2018.2397